Automatic matches of the figure's words to Homo sapiens gene names (unchecked): USP30, USP35, TBK1, MFN2, TAX1BP1, FUNDC1, PHB2, XIC, OPTN, NBR1, PINK1, BNIP3
Automatic matches of the figure's words to Mus musculus gene names (unchecked): Usp30, Usp35, Tbk1, Mfn2, Tax1bp1, Fundc1, Phb2, Xic, Optn, Nbr1, Pink1, Bnip3

Caption: Adaptor protein-mediated mitophagy is dependent on the PINK1/Parkin pathway. In damaged mitochondria that have lost their mitochondrial membrane potential (ΔΨm), PINK1 accumulates and phosphorylates ubiquitin, which recruits the E3 ligase Parkin. Parkin ubiquitinates outer mitochondrial membrane (OMM) proteins such as Mfn1/2, MIRO, and VDAC. The poly-ubiquitinated proteins serve as binding sites for selective autophagy adaptors including OPTN, p62, NDP52, TAX1BP1, and NBR1. These proteins contain LC3-binding sites (LIR), leading to the encapsulation of mitochondria by the autophagosome. TBK1 phosphorylates OPTN, thereby enhancing its binding ability. Receptor-mediated mitophagy relies on other OMM proteins, including BNIP3, NIX, and FUNDC1. In addition, inner mitochondrial membrane proteins, such as PHB2 and cardiolipin, function as receptors in the response to mitochondrial damage.
Paper: Mitophagy and Innate Immunity in Infection. Dong-Hyung Cho, et al. Mol Cells. 2020 Jan;43(1):10-22. PMC6999710, F1
Pathway figure: Mitophagy and Innate Immunity in Infection
